Mir140 (MGI:MGI:2676825)
Organism: Mus musculus
Type: Gene Ontology causal activity model

Annotated activities:
- Mir140 acts causally upstream of or within regulation of gene expression [genetic interaction: PMID 24349493]
- Mir140 acts causally upstream of or within cartilage development [mutant phenotype: PMID 20466812]
- Mir140 acts causally upstream of or within tissue homeostasis [mutant phenotype: PMID 20466812]
- Mir140 acts causally upstream of or within myelination [direct assay: PMID 20805985]
- Mir140 acts causally upstream of or within response to oxygen levels [direct assay: PMID 18723672]
- Mir140 acts causally upstream of or within ossification [direct assay: PMID 25751060]
- Mir140 acts causally upstream of or within response to bacterium [expression pattern: PMID 24205035]
- Mir140 acts causally upstream of or within skeletal system development [mutant phenotype: PMID 20466812]
- Mir140 acts causally upstream of or within negative regulation of gene expression [direct assay: PMID 24349493]
- Mir140 acts causally upstream of or within cellular response to lipopolysaccharide [direct assay: PMID 18762567]
- Mir140 acts causally upstream of or within sensory perception of sound [expression pattern: PMID 23646144]
Other statements:
- Mir140 (part of RISC complex) [direct assay: PMID 23185045]